Candidate Homo sapiens genes, from OCR of the figure and alias matching: C3, C5, C1S, C4B, MASP2, CD46, CD28, CTSL, MTOR, BCL2

Caption: A. Liver-derived, systemically circulating complement can be activated through the classical, lectin or alternative pathway. Via the formation of C3 convertases (C4bC2a for the classical and lectin pathways and C3bBb for the alternative pathway), these pathways lead to generation of C3b and C3a. Upon subsequent generation of C5 convertase (C4bC2aC3b for the classical and lectin pathways, C3bBbC3b for the alternative pathway), C5b and C5a are produced, with surface-bound C5b initiating the formation and insertion of the MAC on pathogens (or other target membranes). B. Local complement activation is triggered when activating signals (here, TCR stimulation or TLR activation on APCs (not shown)) initiate generation and secretion of C3, C5, Factor B, and Factor D, leading to C3 and C5 convertase formation in the extracellular space and on the cell surface – and ultimately the generation of the complement activation fragments C3a, C3b, C5b and C5a (C3 and C5 can also be cleaved by proteases in the extracellular space). These complement fragments bind to their respective receptors on the T cell surface and induce cellular responses. Note that such autocrine activation is also supported by preformed C3 and C5 activation fragments that are generated intracellularly (C), and rapidly transported to the cell surface to mediate autocrine signaling from that location. C. Intracellular complement activation in CD4+ T cells (and possibly other cells) occurs through the action of the C3-cleaving protease CTSL for C3, while the protease activating C5 is currently undefined. The resulting C3a and C5a fragments engage intracellular C3aR and C5aR1, respectively, and mediate effector function. Intracellular C3aR signaling occurs on lysosomes, while the intracellular compartment(s) expressing C5aR1 is, respectively are not yet defined. Self-tissue is protected from inappropriate complement deposition through fluid phase and cell-bound regulators (not shown in this schematic). C3b and C4b are inactivated by serine protease factor I, which requires one of several cofactor proteins (cell-bound CD46 and CR1 (CD35), or fluid phase factors H and C4bp). The C3 and C5 convertases are regulated through disassembly by regulators that have decay accelerating activity (DAA) (membrane-bound CD55 and CR1 (CD35), factor H and C4bp). The formation of the MAC is controlled by CD59 and protein S (vitronectin). CTSL, cathepsin L; MASP2, mannose-binding lectin serine protease 2; TCR, T cell receptor.
Paper: Complement-mediated regulation of metabolism and basic cellular processes. Christoph Hess, et al. Immunity. ;45(2):240-254. PMC5019180, F2
Pathway figure: Complement-mediated regulation of metabolism and basic cellular processes
